ATP11AUN (Homo sapiens): relations recorded in Comparative Toxicogenomics Database

ATP11AUN is affected by Aflatoxin B2 alpha [PMID 30157460]; Arsenic [PMID 21291286, 25304211]; Resveratrol [PMID 23557933]; benzo[a]pyrene [PMID 27901495, 30157460]; benzo[e]pyrene [PMID 30157460]; bisphenol A [PMID 31601247]; fonofos [PMID 22847954]; fulvestrant [PMID 31601247]; methapyrilene [PMID 30157460]; parathion [PMID 22847954]; pentanal [PMID 26079696]; terbufos [PMID 22847954]; valproic acid [PMID 29154799].